Il12rb1: innate immunity interactions
Curated in InnateDB. Organism: Mus musculus.

Complex of 3 interactors (physical association). saturation binding, PMID 10382764
Il12rb1 interacts with Batf (physical association; Il12rb1 dna). chromatin immunoprecipitation array, T cell, spleen, PMID 22983707
Il12rb1 interacts with Il12b (physical association). competition binding, PMID 10382764; fluorescence-activated cell sorting, PMID 11114383
Il12rb1 interacts with Irf3 (physical association). electrophoretic mobility shift assay, macrophage, PMID 15345588
Il12rb1 interacts with Irf4 (physical association; Il12rb1 dna). chromatin immunoprecipitation array, T cell, spleen, PMID 22983707
Il12rb1 interacts with Sfpi1 (physical association). electrophoretic mobility shift assay, macrophage, PMID 15345588
Il12rb1 physically interacts with Irf1 (physical interaction; Il12rb1 dna). chromatin immunoprecipitation assays, CD4-positive, alpha-beta immature T cell, spleen, PMID 18059273